2,3,7,8-tetrachlorodibenzofuran
Phasianus colchicus, Comparative Toxicogenomics Database, MeSH C014211

2,3,7,8-tetrachlorodibenzofuran results in decreased expression of mRNA:
- CYP1A1 (PMID 20821598)

2,3,7,8-tetrachlorodibenzofuran results in increased expression of mRNA:
- CYP1A1 (PMID 19884122)
